Possible Homo sapiens genes, matched automatically to the figure's text: GRB2, SMAD2, SMAD3, SMAD6, SMAD7, SMAD4

Caption: TGF-β signaling. TGF-β signaling is a major paradigm underlying all manifestations of tissue fibrosis. Under canonical signaling TGF-β ligands are liberated from the extracellular microenvironment, upon which TGF-β binds to its membrane-bound receptor TGF-βRII, resulting in phosphorylation of the co-receptor TGF-βRI and subsequent propagation of the signal. TGF-βRI then phosphorylates serine residues at the C-termini of SMAD2 and SMAD3. Phosphorylated SMAD2/3 residues bind to SMAD4, and the trimeric SMAD complex translocates to the nucleus, where it binds SMAD-binding elements (SBEs) in the promoters of TGF-β-sensitive genes and drives their expression. The inhibitory SMADs (SMAD6 and SMAD7) serve to interfere with the signaling pathway by inhibition of the binding and activation of SMAD2 and SMAD3 by TGF-βRI. Under non-canonical signaling, activation of TGF-βRII/TGF-βRI proceeds, after which other signaling pathways follow. One alternative set of pathways are the MAPK pathways, which lead ultimately to activation of the MAPK proteins ERK, JNK, or p38, which can then modulate canonical TGF-β signaling by phosphorylating the linker domains of SMAD proteins, affecting their subcellular localization and activity. Alternatively, the TGF-β/TGF-βR pathway can lead to activation of PI3K/Akt, resulting in critical effects on cell survival, proliferation, and differentiation, among many others, through downstream molecular pathways including activation of mTOR.
Paper: Artemisinin and artemisinin derivatives as anti-fibrotic therapeutics. David Dolivo, et al. Acta Pharm Sin B. 2021 Feb;11(2):322-339. PMC7893118, F1
Pathway figure: TGFB signaling
